Glycan: (Gal)2 (GalNAc)1 (Glc)1 (GlcNAc)2 (Kdo)1 (Lgro-manHep)2
KEGG glycan G04743

Properties:
Mass: 1718.5
Composition: (Gal)2 (GalNAc)1 (Glc)1 (GlcNAc)2 (Kdo)1 (Lgro-manHep)2

Cross-references:
CCSD
GlyTouCan: G59081YQ
JCGGDB: JCGG-STR011168
